13-oxo-9,11-octadecadienoic acid
Homo sapiens, Comparative Toxicogenomics Database, MeSH C064441

Interactions in context:
- GSTA1 protein affects the metabolism of 13-oxo-9,11-octadecadienoic acid (PMID 12031293)
- GSTA4 protein affects the metabolism of 13-oxo-9,11-octadecadienoic acid (PMID 12031293)
